Anaplerotic reactions in an organism that the file does not name
Subsystem of OptFlux repository model iSR432, a genome-scale metabolic model of an organism that the file does not name. It holds 1 reaction.

1. malicenzyme(NAD), EC 1.1.1.38
   mal-L + Nicotinamide adenine dinucleotide => CO2 + Nicotinamide adenine dinucleotide - reduced + Pyruvate  (cytosol)